Organism: Chlorobium phaeobacteroides (strain DSM 266 / SMG 266 / 2430)

Sub-pathway: riboflavin from 2-hydroxy-3-oxobutyl phosphate and 5-amino-6-(D-ribitylamino)uracil
Step 1 of 2: 6,7-dimethyl-8-ribityllumazine synthase, gene ribH (Cpha266_2548), UniProt A1BJF9, EC 2.5.1.78
  (2S)-2-hydroxy-3-oxobutyl phosphate + 5-amino-6-(D-ribitylamino)uracil = 6,7-dimethyl-8-(1-D-ribityl)lumazine + phosphate + 2 H2O + H(+) [RHEA:26152]
  Function: Catalyzes the formation of 6,7-dimethyl-8-ribityllumazine by condensation of 5-amino-6-(D-ribitylamino)uracil with 3,4-dihydroxy-2-butanone 4-phosphate. This is the penultimate step in the biosynthesis of riboflavin.
  Evidence for the pathway: by sequence model

Pathway: riboflavin biosynthesis (cofactor biosynthesis) in Chlorobium phaeobacteroides (strain DSM 266 / SMG 266 / 2430).
